Reaction: H2O + Cephalexin <-> 3-Methyl-7-amino-8-oxo-5-thia-1-azabicyclo[4.2.0]oct-2-ene-2-carboxylic acid + 2-Amino-2-phenylacetate (SABIO-RK)

Escherichia coli: penicillin amidase (EC 3.5.1.11).
  Cephalexin + H2O => 2-Amino-2-phenylacetate + 3-Methyl-7-amino-8-oxo-5-thia-1-azabicyclo[4.2.0]oct-2-ene-2-carboxylic acid; rate law Michaelis-Menten; pH 7.5, 25 °C; kcat 54 s^-1, Km(Cephalexin) 0.0021 M, kcat/Km(Cephalexin) 2.6e+04 M^-1 s^-1